EC 3.4.22.35: Histolysain (BRENDA) (part 1 of 2)
Reaction: hydrolysis of proteins, including basement membrane collagen and azocasein. Preferential cleavage: Arg-Arg-/- in small molecule substrates including Z-Arg-Arg-/-NHMec
Class: Hydrolases > Acting on peptide bonds (peptidases) > Cysteine endopeptidases
Synonyms: Amebapain, amoebapain, CP1, CP2, CP5, CP6, cysteine protease, cysteine protease 1, cysteine protease 2, cysteine protease 5, cysteine protease 6, cysteine proteinase 1, cysteine proteinase 5, EhCP1, EhCP112, EhCP2, EhCP5, Entamoeba histolytica 112kDa adhesin, Entamoeba histolytica cysteine protease, Entamoeba histolytica cysteine proteinase, Entamoeba histolytica cysteine proteinase 5, Entamoeba histolytica cysteine-proteinase, Entamoeba histolytica neutral thiol proteinase, Histolysin, More, PCP5, ppEhCP-B9, Proteinase, Entamoeba histolytica cysteine

Protein in Entamoeba histolytica: studied in [Luaces 1988, Scholze 1992, Scholze 1984, Perez-Montfort 1987, Schulte 1987, Keene 1986, Scholze 1986a, Scholze 1986b, Franco 1999, Moncada 2003, Hellberg 2002, Nowak 2004, Lidell 2006, Melendez-Lopez 2007, Quintas-Granados 2009, Freitas 2009, Casados-Vazquez 2011, Hou 2010, Zamudio-Prieto 2014, Lee 2014]; low-virulence HMI strain and highly virulent 1659 clone, derived from HMI by hamster liver passages [Navarro-Garcia 1995]; virulent strain HMI:IMSS [Scholze 1988]; and its derivative clone A [Spinella 1999]; Q95030 (enzyme is termed CP5) [Jacobs 1998]; gene Ehcp112, gene is encoded adjacent to Ehadh112 [Garcia-Rivera 1999]; gene ehcp112 [Ocadiz 2005]; gene ehcp5 [Moncada 2006]; gene ehcp2 or acp2 encodes histolysain, gene ehcp1 or acp1 encodes amoebapain [Scholze 2004]; isolate HM-1:IMSS, genes ehcp1, ehcp2, and ehcp5 [Tillack 2006]; gene ehcp2 [Pertuz Belloso 2004]; control strain and strains overexpressing EhRab7B and EhRab7B-GTP, activity secreted to the medium by the EhRab7B-GTP transformant is 4.3fold higher than the control transformant and has a 38% less total intracellular CP activity than the control transformant [Saito-Nakano 2007]; CP1 (Q01957), CP2 (Q01958) (overexpression of EhRab11B protein results in a 15fold increase in both, intracellular and secreted cysteine protease activity, suggesting that the three major cysteine proteases are trafficked via an EhRab11B-associated secretory pathway; CP1 (Q01957): overexpression of EhRab11B protein results in a 15fold increase in both, intracellular and secreted cysteine protease activity, suggesting that the three major cysteine proteases are trafficked via an EhRab11B-associated secretory pathway; CP2 (Q01958): overexpression of EhRab11B protein results in a 15fold increase in both, intracellular and secreted cysteine protease activity, suggesting that the three major cysteine proteases are trafficked via an EhRab11B-associated secretory pathway) [Mitra 2007]; CP1 (Q01957), CP2 (Q01958) [Sato 2006]; EHI_151440 (C4LSI6) [Ghosh 2015]
Reaction and mechanism in Entamoeba histolytica: hydrolysis of proteins, including basement membrane collagen and azocasein. Preferential cleavage: Arg-Arg-/- in small molecule substrates including Z-Arg-Arg-/-NHMec cleavage mechanism on mucin substrate, overview [Lidell 2006]
Natural substrates and products in Entamoeba histolytica: role in tissue invasion [Luaces 1988]; significant pathogenicity factor [Navarro-Garcia 1995]; appears to be important both for digestion and as a cytotoxic factor [Scholze 1992]; protein + H2O -> peptides [Franco 1999, Spinella 1999, Garcia-Rivera 1999, Hellberg 2002]; mucin MUC2 polymer + H2O -> ? (enzyme is involved, together with other Entamoeba histolytica cysteine proteinases, in the degradation of mucin in the mucous layer of the colon epithelium, altering the protective function to facilitate parasite attachment) [Moncada 2003]; protein + H2O -> peptides (enzyme is involved in pathogenic destruction of host tissue by degradation of extracellular matrix proteins) [Jacobs 1998]; collagen type 1 + H2O -> ? [Ocadiz 2005]; Fibronectin + H2O -> ? [Ocadiz 2005]; the enzyme is involved in host tissue invasion by trophozoites and destroys cell monolayers [Ocadiz 2005]; the enzyme can degrade colon cell mucin and destroy epithelial cell layers [Moncada 2006]; the enzyme degrades a number of proteins, including those of the extracellular matrix [Scholze 2004]; the enzyme shows cytopathic effects and destroys cell monolayers [Tillack 2006]; chemokine CCL13 + H2O -> ? (Entamoeba histolytica is a human pathogen causing amoebic colitis, the enzyme is involved in the inflammation process modulating human host leucocyte migration by proteolytic cleavage of chemokines CCL2, CCL13, and CXCL8, a mechanism to circumvent host immune response) [Pertuz Belloso 2004]; chemokine CCL2 + H2O -> ? (Entamoeba histolytica is a human pathogen causing amoebic colitis, the enzyme is involved in the inflammation process modulating human host leucocyte migration by proteolytic cleavage of chemokines CCL2, CCL13, and CXCL8, a mechanism to circumvent host immune response) [Pertuz Belloso 2004]; chemokine CXCL8 + H2O -> ? (Entamoeba histolytica is a human pathogen causing amoebic colitis, the enzyme is involved in the inflammation process modulating human host leucocyte migration by proteolytic cleavage of chemokines CCL2, CCL13, and CXCL8, a mechanism to circumvent host immune response) [Pertuz Belloso 2004]; MUC2 mucin + H2O; comment, then products: disruption of the protective mucin layer of targeted host cells, entry mechanism of the pathogen, overview (not stated) [Lidell 2006]; essential for pathogenicity of Entamoeba histolytica [Saito-Nakano 2007, Sato 2006]; secreted cysteine proteases play an indispensable role in amoebic invasion and tissue destruction due to their hydrolytic and degradative activities towards extracellular matrix proteins [Mitra 2007]
Natural substrates and products in Entamoeba histolytica: cysteine proteinases play a central role in tissue invasion and disruption of host defenses by digesting components of the extracellular matrix, immunoglobulins, complement, and cytokines [Melendez-Lopez 2007]; the cysteine proteinase EhCP112 and the adhesin EhADH112 assemble to form the EhCPADH complex involved in Entamoeba histolytica virulence [Quintas-Granados 2009]; Muc2 + H2O -> ? [Hou 2010]
Substrates and products in Entamoeba histolytica: azocasein + H2O -> fragments of azocasein [Luaces 1988, Scholze 1984, Franco 1999, Hellberg 2002]; Azocoll + H2O -> Hydrolyzed azocoll [Luaces 1988]; Benzyloxycarbonyl-Arg-Arg 4-methylcoumarin 7-amide + H2O -> ? [Luaces 1988]; Benzyloxycarbonyl-Phe-Arg 4-methylcoumarin 7-amide + H2O -> ? [Luaces 1988]; Benzyloxycarbonyl-Phe-L-citrullin 4-methylcoumarin 7-amide + H2O -> ? [Luaces 1988]; Cartilage proteoglycan + H2O -> ? [Luaces 1988]; hide powder azure + H2O -> ? [Luaces 1988]; Kidney glomerular basement-membrane collagen + H2O -> ? [Luaces 1988]; elastin [Luaces 1988]; not: type I collagen [Luaces 1988]; Collagen type I + H2O -> ? (digestion with an initial attack at the alpha2-chain) [Scholze 1988]; with unblocked tetrapeptides as substrates, peptidyl dipeptidase activity of the amoeba enzyme requires an arginine at the P2 position. Lysine cannot substitute for arginine [Scholze 1988]; splits blocked and unblocked peptide analogs with 2-naphthylamide moieties, cleavability is enhanced by the presence of basic residues, such as arginine or lysine, near the acyl end of the substrate [Scholze 1988]; the enzyme causes a loss of adhesion of mammalian cells in culture [Keene 1986]; plasminogen activator [Keene 1986]; Insulin B-chain + H2O -> ? (product: the Gly-Phe bond in the insulin B-chain is the major hydrolysis site) [Scholze 1986a]; inactivates aldolase and glyceraldehyde 3-phosphate dehydrogenase from rabbit muscle and glucose 6-phosphate dehydrogenase from yeast, limited proteolysis yielding major cleavage products [Scholze 1986b]; Gelatin + H2O -> ? [Franco 1999, Spinella 1999, Hellberg 2002, Zamudio-Prieto 2014, Ghosh 2015]; enzyme permits adhesion of trophozoites to cells via fibronectin binding, which can be inhibited by Zn2+ [Franco 1999]; no activity with N-benzyloxycarbonyl-Val-Lys-Met-7-amido-4-methylcoumarin and succinyl-LLVY-7-amido-4-methylcoumarin [Spinella 1999]; N-benzyloxycarbonyl-L-arginyl-7-amido-4-methylcoumarin + H2O -> N-benzyloxycarbonyl-L-arginine + 7-amino-4-methylcoumarin (17% of the activity with N-benzyloxycarbonyl-L-arginyl-L-arginyl-7-amido-4-methylcoumarin) [Spinella 1999]; N-benzyloxycarbonyl-L-arginyl-L-arginyl-7-amido-4-methylcoumarin + H2O -> N-benzyloxycarbonyl-L-arginyl-L-arginine + 7-amino-4-methylcoumarin [Spinella 1999]; N-benzyloxycarbonyl-L-phenylalanyl-L-arginyl-7-amido-4-methylcoumarin + H2O -> N-benzyloxycarbonyl-L-phenylalanyl-L-arginine + 7-amino-4-methylcoumarin (7% of the activity with N-benzyloxycarbonyl-L-arginyl-L-arginyl-7-amido-4-methylcoumarin) [Spinella 1999]
Substrates and products in Entamoeba histolytica: benzyloxycarbonyl-Arg-Arg-4-nitroanilide + H2O -> benzyloxycarbonyl-Arg-Arg + 4-nitroaniline [Moncada 2003, Hellberg 2002]; mucin + H2O -> ? [Moncada 2003, Hellberg 2002]; benzyloxycarbonyl-L-arginyl-L-arginine 4-nitroanilide + H2O -> benzyloxycarbonyl-L-arginyl-L-arginine + 4-nitroaniline [Jacobs 1998]; complement factor C3 + H2O -> peptides (product: product determination) [Jacobs 1998]; complement factor C9 + H2O -> peptides (product: product determination) [Jacobs 1998]; fibronectin + H2O -> peptides (product: product determination) [Jacobs 1998]; immunoglobulin G + H2O -> peptides derived from immunoglobulin G (product: product determination) [Jacobs 1998]; no activity with peptide substrates containing phenylalanine at P2 position instead of arginine [Jacobs 1998]; the enzyme is covalently connected to an adhesin by electrostatic forces which are not broken during phagocytosis [Garcia-Rivera 1999]; benzyloxycarbonyl-Ala-Arg-Arg-4-nitroanilide + H2O -> benzyloxycarbonyl-Ala-Arg-Arg + 4-nitroaniline [Hellberg 2002]; Bovine serum albumin + H2O -> ? [Hellberg 2002]; Collagen + H2O -> ? [Hellberg 2002]; Fibronectin + H2O -> ? [Hellberg 2002]; Hemoglobin + H2O -> ? [Hellberg 2002]; immunoglobulin G + H2O -> ? [Hellberg 2002]; no activity with benzyloxycarbonyl-Phe-Arg-4-nitroanilide [Hellberg 2002]; azocasein + H2O -> ? [Ocadiz 2005, Scholze 2004, Quintas-Granados 2009, Ghosh 2015]; Arg-Gly-Phe-Phe + H2O -> Arg-Gly + Phe-Phe (substrate of amoebapain) [Scholze 2004]; Azocoll + H2O -> ? [Scholze 2004]; the enzyme degrades a number of proteins, including those of the extracellular matrix, but also acts on small molecule substrates showing endopeptidase and exopeptidase-like activities, amoebapain hydrolyzes unblocked tetrapeptides with basic residues at P2 [Scholze 2004]; Z-Arg-Arg-4-methoxy-2-nitroanilide + H2O -> Z-Arg-Arg + 4-methoxy-2-nitroaniline [Scholze 2004]; Z-Arg-Arg-4-nitroanilide + H2O -> Z-Arg-Arg + 4-nitroaniline [Tillack 2006, Lee 2014]; chemokine CCL13 + H2O -> ? [Pertuz Belloso 2004]; chemokine CCL2 + H2O -> ? [Pertuz Belloso 2004]; chemokine CXCL8 + H2O -> ? [Pertuz Belloso 2004]; MUC2 mucin + H2O disruption of the protective mucin layer of targeted host cells, entry mechanism of the pathogen, overview; products: (not stated) [Lidell 2006]; MUC2 mucin + H2O the enzyme targets two site at the C-terminal cysteine-rich domain, which is less glycosylated and exposes its peptide chain, overview; products: (not stated) [Lidell 2006]
Substrates and products in Entamoeba histolytica: Z-Arg-Arg-7-amido-4-trifluoromethylcoumarin + H2O -> ? [Saito-Nakano 2007]; Z-Arg-Arg-7-amido-4-trifluoromethylcoumarin + H2O -> Z-Arg-Arg + 7-amino-4-trifluoromethylcoumarin [Mitra 2007]; C3 protein + H2O -> ? (protein from human) [Melendez-Lopez 2007]; immunoglobulin G + H2O -> ? (heavy chain, protein from human) [Melendez-Lopez 2007]; no activity with Z-Phe-Arg-4-amido-7-methylcoumarin [Melendez-Lopez 2007]; pro-interleukin-18 + H2O -> ? (protein from human) [Melendez-Lopez 2007]; Z-Ala-Arg-Arg-7-amido-4-methylcoumarin + H2O -> Z-Ala-Arg-Arg + 7-amino-4-methylcoumarin [Melendez-Lopez 2007]; Z-Arg-Arg-7-amido-4-methylcoumarin + H2O -> Z-Arg-Arg + 7-amino-4-methylcoumarin [Melendez-Lopez 2007]; benzyloxycarbonyl-Arg-Arg-7-amido-4-methylcoumarin + H2O -> ? [Sato 2006]
Activators (+) in Entamoeba histolytica: 2-mercaptoethanol (stimulates) [Navarro-Garcia 1995]; dithiothreitol (activates) [Spinella 1999]; sulfhydryl compounds (activate) [Spinella 1999]; Liposomes (association increases activity about 2fold) [Jacobs 1998]; expression of ehpc1 and ehpc2 is increased in presence of E64 in E64-sensitive and E64-resistant amoebae, overview [Nowak 2004]; cysteine (5-10 mM activate refolded protein) [Melendez-Lopez 2007]; dithiothreitol (2-5 mM activate refolded protein in a Tris, phosphate or citrate buffer containing EDTA, pH 7.0-7.5) [Melendez-Lopez 2007]
Inhibitors (-) in Entamoeba histolytica: chicken cystatin [Luaces 1988]; iodoacetic acid [Luaces 1988]; L-trans-epoxysuccinyl-L-leucylamido-(4-guanidino)butane [Luaces 1988]; Peptidyldiazomethanes [Luaces 1988]; L-3-carboxy-2,3-trans-epoxypropionyl-leucyl-amido(4-guanidino)butane (i.e. E-64) [Navarro-Garcia 1995]; PCMB [Scholze 1984]; Natural and synthetic inhibitors of cysteine proteinases [Scholze 1988]; Zn2+ (77% inhibition of proteolytic activity at 2.5 mM, completely reversible by L-cystein, phenanthroline, and L-histidine, Zn2+ interferes with the fibronectin binding of the amoeba) [Franco 1999]; 4-[(2S,3S)-carboxyoxiran-2-ylcarbonyl-L-leucylamido]butylguanidine (i.e. trans-epoxysuccinyl-L-leucylamido-(4-guanidino)butane or E64) [Spinella 1999]; EDTA (slight inhibition at 10 mM) [Spinella 1999]; iodoacetamide [Spinella 1999, Jacobs 1998, Hellberg 2002]; no inhibition by pepstatin and phenylmethylsulfonyl fluoride [Spinella 1999]; N-ethylmaleimide [Spinella 1999]; Phenanthroline (slight inhibition at 10 mM) [Spinella 1999]; cystatin [Moncada 2003]; leupeptin [Moncada 2003, Hellberg 2002]; no inhibition by aprotinin, pepstatin, phosphoramidon, and pefabloc SC [Moncada 2003]; tosylsulfonylleucylchloromethyl ketone (i.e. TLCK) [Moncada 2003]; tosylsulfonylphenylalanylchloromethyl ketone (i.e. TPCK) [Moncada 2003]; trans-epoxysuccinyl-L-leucylamido-(4-guanidino)butane [Moncada 2003]; p-hydroxymercuribenzoate [Jacobs 1998]; trans-epoxysuccinyl-L-leucylamido-(4-guanidino)butane (i.e. E64) [Jacobs 1998]; antipain [Hellberg 2002]; trans-epoxysuccinyl-L-leucylamido-(4-guanidino)butane (ie.e. E-64, irreversible) [Hellberg 2002]; E64 (specific inhibition) [Moncada 2006]; 4-hydroxymercuribenzoate (E64 inhibits cell growth and is cytopathic/lethal for E64-sensitive and E64-resistant amoebae) [Nowak 2004]; L-trans-epoxysuccinyl-(ethoxy)-Leu-3-methylbutylamide ethyl ester (i.e. E64d, inhibits cell growth and is cytopathic/lethal for E64-sensitive and E64-resistant amoebae) [Nowak 2004]; L-trans-epoxysuccinyl-Leu-4-guanidinobutylamide (i.e. E64, inhibits cell growth in E64-resistant by about 80% and is cytopathic/lethal for E64-sensitive amoebae) [Nowak 2004]; Z-Phe-Ala-diazomethylketone (E64 inhibits cell growth and is cytopathic/lethal for E64-sensitive and E64-resistant amoebae) [Nowak 2004]; Z-Phe-Phe-diazomethylketone (25% inhibition of E64-sensitive and E64-resistant amoba growth) [Nowak 2004]; E64 (activity was completely abolished when trophozoites are pretreated with 200 mM of E64, a potent, irreversible and highly selective cysteine protease inhibitor; activity was completely abolished when trophozoites are pretreated with 200 mM of E64, a potent, irreversible and highly selective cysteine protease inhibitor; activity was completely abolished when trophozoites are pretreated with 200 mM of E64, a potent, irreversible and highly selective cysteine protease inhibitor) [Mitra 2007]
Inhibitors (-) in Entamoeba histolytica: N-methylpiperazine-urea-phenylalanylhomoarginylvinylsulfone-benzene (WRR483, inhibitor addition to medium fully prevents invasion of parasite) [Melendez-Lopez 2007]; N-methylpiperazine-urea-phenylalanylhomophenylalanylvinylsulfone-benzene (K11777, inhibitor addition to medium partially prevents invasion of parasite) [Melendez-Lopez 2007]; EhICP1 (Entamoeba histolytica inhibitor for cysteine protease type 1; Entamoeba histolytica inhibitor for cysteine protease type 1; Entamoeba histolytica inhibitor for cysteine protease type 1, inhibition also by regulation of CP5 processing) [Sato 2006]; EhICP2 (Entamoeba histolytica inhibitor for cysteine protease type 2; Entamoeba histolytica inhibitor for cysteine protease type 2; Entamoeba histolytica inhibitor for cysteine protease type 2, inhibition also by regulation of CP5 processing) [Sato 2006]; chymostatin [Quintas-Granados 2009]; E-64 [Quintas-Granados 2009, Ghosh 2015]; Nalpha-4-tosyl-L-lysine chloromethylketone [Quintas-Granados 2009]; cysteine protease inhibitor 1 [Casados-Vazquez 2011]; cysteine protease inhibitor 2 (inhibits isoform CP5 approximately 20times more efficient than isoform CP2) [Casados-Vazquez 2011]
Ki in Entamoeba histolytica: 0.00000005 mM for EhICP2 (pH 5.0, 37°C) [Sato 2006]; 0.00000013 mM for EhICP1 (pH 5.0, 37°C) [Sato 2006]; 0.00000017 mM for EhICP2 (pH 5.0, 37°C) [Sato 2006]; 0.00000059 mM for EhICP1 (pH 5.0, 37°C) [Sato 2006]; 0.00000081 mM for EhICP1 (pH 5.0, 37°C) [Sato 2006]; 0.00000095 mM for EhICP2 (pH 5.0, 37°C) [Sato 2006]; 0.05 mM for cysteine protease inhibitor 2 (isoform CP5, pH and temperature not specified in the publication) [Casados-Vazquez 2011]; 0.132 mM for cysteine protease inhibitor 1 (isoform CP1, pH and temperature not specified in the publication) [Casados-Vazquez 2011]; 0.166 mM for cysteine protease inhibitor 2 (isoform CP1, pH and temperature not specified in the publication) [Casados-Vazquez 2011]; 0.59 mM for cysteine protease inhibitor 1 (isoform CP5, pH and temperature not specified in the publication) [Casados-Vazquez 2011]; 0.809 mM for cysteine protease inhibitor 1 (isoform CP2, pH and temperature not specified in the publication) [Casados-Vazquez 2011]; 0.95 mM for cysteine protease inhibitor 2 (isoform CP2, pH and temperature not specified in the publication) [Casados-Vazquez 2011]
KM in Entamoeba histolytica: 0.0015 mM for benzyloxycarbonyl-Arg-Arg 4-methylcoumarin 7-amide [Luaces 1988]; 0.032 mM for Benzyloxycarbonyl-Phe-Arg 4-methylcoumarin 7-amide [Luaces 1988]
kcat in Entamoeba histolytica: 0.4 s-1 for Benzyloxycarbonyl-Phe-Arg 4-methylcoumarin 7-amide [Luaces 1988]; 130 s-1 for benzyloxycarbonyl-Arg-Arg 4-methylcoumarin 7-amide [Luaces 1988]
Specific activity in Entamoeba histolytica: 2800 µmol/min/mg (purified enzyme) [Spinella 1999]; 470 µmol/min/mg (purified enzyme) [Jacobs 1998]; 890 µmol/min/mg (purified enzyme associated to liposomes) [Jacobs 1998]; 170 µmol/min/mg (purified native enzyme, substrate azocasein) [Hellberg 2002]; 180 µmol/min/mg (purified recombinant enzyme, substrate azocasein) [Hellberg 2002]; cytopathic activity of wild-type and recombinant amoebae [Tillack 2006]; 1450 µmol/min/mg (refolded, recombinant, activated enzyme) [Quintas-Granados 2009]
Function in Entamoeba histolytica: physiological function (cysteine proteinase 5 is a major virulent factor that binds integrin on colonic cells and stimulates nuclear factor kappaB-mediated pro-inflammatory responses. Cysteine proteinase 5 is the critical proteinase involved in activating nuclear factor kappaB, phosphorylating Akt and inducing the ubiquitination of nuclear factor-kappaB essential modulator) [Hou 2010]; physiological function (the enzyme is highly involved in the virulence of Entamoeba histolytica) [Zamudio-Prieto 2014]; physiological function (Entamoeba histolytica-secreted cysteine proteases induce interleukin-8 production in human mast cells via a protease-activated receptor 2-independent mechanism which contributes to interleukin-8-mediated tissue inflammatory responses during the early phase of human amoebiasis) [Lee 2014]
Expression in Entamoeba histolytica: up-regulated (CP5 expression is significantly higher in the Entamoeba histolytica strain EGG isolated from liver than in the other strains maintained in culture (5.6fold higher than strain 32, 4.1fold higher than strain HM1 and 3.0fold higher than cultured strain EGG)) [Freitas 2009]; up-regulated (when Entamoeba histolytica is grown in the presence of E-64, PCP5 levels are significantly increased) [Hou 2010]; up-regulated (cysteine protease 6 is upregulated in response to heat shock and during pathogen invasion of the host tissue) [Ghosh 2015]
Localisation in Entamoeba histolytica: bound to matrix-like structures both on the cell surface and within subcellular vesicles. The enzyme recycles between plasma membrane and pinocytic vesicles [Scholze 1992]; cytoplasm [Spinella 1999]; extracellular (secretion) [Moncada 2003]; extracellular (bound to the host cell surface) [Jacobs 1998]; membrane (associated by hydrophobic interaction) [Jacobs 1998]; phagosome [Garcia-Rivera 1999]; plasma membrane (integral) [Garcia-Rivera 1999]; extracellular (EhCP112 is secreted) [Ocadiz 2005]; cell surface (the enzyme is secreted and localized on the cell surface) [Scholze 2004]; lysosome (lysosome-like vesicles) [Scholze 2004]; membrane (the enzyme contains a transmembrane segment) [Scholze 2004]; extracellular [Pertuz Belloso 2004]; extracellular the enzyme is secreted [Lidell 2006]; cytoplasmic vesicle (large cytoplasmic vesicles) [Melendez-Lopez 2007]; lysosome [Sato 2006]
Source tissue in Entamoeba histolytica: trophozoite [Keene 1986, Scholze 1986b, Franco 1999, Spinella 1999, Jacobs 1998, Garcia-Rivera 1999, Ocadiz 2005, Moncada 2006, Scholze 2004, Nowak 2004, Tillack 2006, Freitas 2009, Lee 2014, Ghosh 2015]; the enzyme is translocated to the amoebic surface upon the interaction of trophozoites with red blood cells, the enzyme participates thus in erythrophagocytosis [Spinella 1999]; phagocyte [Garcia-Rivera 1999]; the enzyme is expressed and active in different life cycle stages [Scholze 2004]
Post-translational modification in Entamoeba histolytica: processing of the inactive pro-enzyme to the mature active form by treatment with 10 mM DTT and 0.04% SDS at 37°C and pH 8.8, SDS can be substituted by Triton X-100 and octylglucoside but these are 3fold less efficient [Hellberg 2002]; no glycoprotein (no N-glycosylation) [Scholze 2004]; proteolytic modification (the recombinant enzyme needs to be refolded and processed from the inactive precursor, ppEhCP112, to a 35.5 kDa mature and active enzyme, EhCP112. The thiol specific inhibitor E-64, but not serine or aspartic proteinase inhibitors arrests this activation process) [Quintas-Granados 2009]
Variants in Entamoeba histolytica: construction of EhCP5-deficient amoeba by antisense inhibition showing no activity on mucin from cells LS174T and HT-29F Cl.16E or against CHO cell layers, enzyme-deficient amoeba cannot overcome the mucus barrier to disrupt CHO cell monolayers, overview [Moncada 2006]
Subunits in Entamoeba histolytica: monomer (1 * 26000, Entamoeba histolytica, SDS-PAGE) [Luaces 1988]; monomer (1 * 27000, Entamoeba histolytica, SDS-PAGE) [Scholze 1988]; x * 56000, Entamoeba histolytica [Keene 1986]; monomer (1 * 50000-60000, 3 forms, SDS-PAGE) [Spinella 1999]; three-dimensional structure modeling [Jacobs 1998]; x * 112000, enzyme attached to adhesin, reducing and nonreducing SDS-PAGE, x * 75000, about, enzyme without adhesin, SDS-PAGE [Garcia-Rivera 1999]; enzyme contains a transmembranal segment, amino acid residues 259-280, and an RGD motif [Garcia-Rivera 1999]; x * 27000-29000, recombinant and native enzyme, reducing and nonreducing SDS-PAGE [Hellberg 2002]; x * 52000, recombinant His-tagged full-length EhCP112 zymogen, containing the signal peptide and the pro-peptide, SDS-PAGE [Ocadiz 2005]; the enzyme contains an RDG domain [Ocadiz 2005]; monomer (1 * 27000, about) [Scholze 2004]; the enzyme contains an RGD integrin attachment motif, structure-function overview [Scholze 2004]; x * 31000, SDS-PAGE, refolded, active protein [Melendez-Lopez 2007]; x * 50000, SDS-PAGE, predicted molecular mass for thio-pro-EhCP1 of 50300 Da (36300 Da for the zymogen form of EhCP1, 13000 Da for the thioredoxin peptide, and 9000 Da for the six-His tag) [Melendez-Lopez 2007]; x * 52000, recombinant and refolded enzyme, SDS-PAGE, x * 35500, recombinant, refolded, and processed enzyme, SDS-PAGE [Quintas-Granados 2009]; x * 47000, SDS-PAGE [Zamudio-Prieto 2014]; x * 25000, mature enzyme, SDS-PAGE [Ghosh 2015]
Molecular weight in Entamoeba histolytica: 26000 Da (1 * 26000, Entamoeba histolytica, SDS-PAGE) [Luaces 1988]; 29000 Da (Entamoeba histolytica, gel filtration) [Luaces 1988]; 27000 Da (1 * 27000, Entamoeba histolytica, SDS-PAGE) [Scholze 1988]; 56000 Da (x * 56000, Entamoeba histolytica) [Keene 1986]; 66000 Da (native PAGE) [Spinella 1999]; 75000 Da (x * 112000, enzyme attached to adhesin, reducing and nonreducing SDS-PAGE, x * 75000, about, enzyme without adhesin, SDS-PAGE) [Garcia-Rivera 1999]; 112000 Da (x * 112000, enzyme attached to adhesin, reducing and nonreducing SDS-PAGE, x * 75000, about, enzyme without adhesin, SDS-PAGE) [Garcia-Rivera 1999]; 52000 Da (x * 52000, recombinant His-tagged full-length EhCP112 zymogen, containing the signal peptide and the pro-peptide, SDS-PAGE) [Ocadiz 2005]; 27000 Da (1 * 27000, about) [Scholze 2004]; 31000 Da (x * 31000, SDS-PAGE, refolded, active protein) [Melendez-Lopez 2007]; 50000 Da (x * 50000, SDS-PAGE, predicted molecular mass for thio-pro-EhCP1 of 50300 Da (36300 Da for the zymogen form of EhCP1, 13000 Da for the thioredoxin peptide, and 9000 Da for the six-His tag)) [Melendez-Lopez 2007]; 35500 Da (x * 52000, recombinant and refolded enzyme, SDS-PAGE, x * 35500, recombinant, refolded, and processed enzyme, SDS-PAGE) [Quintas-Granados 2009]; 52000 Da (x * 52000, recombinant and refolded enzyme, SDS-PAGE, x * 35500, recombinant, refolded, and processed enzyme, SDS-PAGE) [Quintas-Granados 2009]; 47000 Da (x * 47000, SDS-PAGE) [Zamudio-Prieto 2014]; 25000 Da (x * 25000, mature enzyme, SDS-PAGE) [Ghosh 2015]
pH optimum in Entamoeba histolytica: 5.5 (azocasein) [Luaces 1988]; 6.7 (hide powder azure) [Luaces 1988]; 7.5 (benzyloxycarbonyl-Phe-L-citrullin 4-methylcoumarin 7-amide, azocoll) [Luaces 1988]; 9.5 (benzyloxycarbonyl-Phe-Arg 4-methylcoumarin 7-amide, benzyloxycarbonyl-Arg-Arg 4-methylcoumarin 7-amide) [Luaces 1988]; 4.4 (azocasein) [Scholze 1984]; neutral pH-optimum [Keene 1986]; 6.5 [Spinella 1999]; 6-8 [Jacobs 1998]; 5.5-8 (recombinant enzyme) [Hellberg 2002]; 5-6 (dependent on the substrate) [Scholze 2004]; 6 (almost fully active between pH 5.5 and 7.5) [Melendez-Lopez 2007]; 7 (assay at, substrate azocasein) [Quintas-Granados 2009]
pH range in Entamoeba histolytica: 3.4-8.5 (azocasein) [Scholze 1984]; 5-7.5 [Spinella 1999]; 4.5-9.5 (recombinant enzyme) [Hellberg 2002]; 5-8 (50% of activity at pH 5 and pH 8) [Melendez-Lopez 2007]; 3-8 [Quintas-Granados 2009]
Temperature optimum in Entamoeba histolytica: 37 °C (assay at) [Luaces 1988, Spinella 1999, Moncada 2003, Hellberg 2002]; 37 assay at [Lidell 2006]; 37 °C (assay at, substrate azocasein) [Quintas-Granados 2009]
Temperature range in Entamoeba histolytica: at optimal pH, the turnover increases with increasing temperature up to 85°C [Scholze 1984]; 5-60 °C [Quintas-Granados 2009]
pI in Entamoeba histolytica: 6.7 (isoelectric focusing) [Spinella 1999]; 8.12 [Jacobs 1998]
pH stability in Entamoeba histolytica: 5.5-9.5 (4°C, stable during overnight incubation) [Luaces 1988]
Thermal stability in Entamoeba histolytica: 4 °C (pH 5.5-9.5, stable during overnight incubation) [Luaces 1988]; Hg2+, at low concentration causes a delay in heat denaturation [Scholze 1984]
Stability in Entamoeba histolytica: Hg2+, at low concentration causes a delay in heat denaturation [Scholze 1984]

References:
[Luaces 1988] Luaces, A.L.; Barrett, A.J. Affinity purification and biochemical characterization of histolysin, the major cysteine proteinase of Entamoeba histolytica (1988), Biochem. J., 250, 903-909.
[Navarro-Garcia 1995] Navarro-Garcia, F.; Chavez-Duenas, L.; Tsutsumi, V.; Posadas del Rio, F.; Lopez-Revilla, R. Entamoeba histolytica: increase of enterotoxicity and of 53- and 75-kDa cysteine proteinases in a clone of higher virulence (1995), Exp. Parasitol., 80, 361-372.
[Scholze 1992] Scholze, H.; Loehden-Bendinger, U.; Mueller, G.; Bakker-Grunwald, T. Subcellular distribution of amebapain, the major cysteine proteinase of Entamoeba histolytica (1992), Arch. Med. Res., 23(3), 105-108.
[Scholze 1984] Scholze, H.; Werries, E. A weakly acidic protease has a powerful proteolytic activity in Entamoeba histolytica (1984), Mol. Biochem. Parasitol., 11, 293-300.
[Scholze 1988] Scholze, H.; Schulte, W. On the specificity of a cysteine proteinase from Entamoeba histolytica (1988), Biomed. Biochim. Acta, 47, 115-123.
[Perez-Montfort 1987] Perez-Montfort, R.; Ostoa-Saloma, P.; Velazquez-Medina, L.; Montfort, I.; Becker, I. Catalytic classes of proteinases of Entamoeba histolytica (1987), Mol. Biochem. Parasitol., 26, 87-97.
[Schulte 1987] Schulte, W.; Sholze, H.; Werries, E. Specificity of a cysteine proteinase of Entamoeba histolytica towards the alpha 1-CB2 peptide of bovine collagen type I (1987), Mol. Biochem. Parasitol., 25, 39-43.
[Keene 1986] Keene, W.E.; Petitt, M.G.; Allen, S.; McKerrow, J.H. The major neutral proteinase of Entamoeba histolytica (1986), J. Exp. Med., 163, 536-549.
[Scholze 1986a] Scholze, H.; Otte, J.; Werries, E. Cysteine proteinase of Entamoeba histolytica. II. Identification of the major split position in bovine insulin B-chain (1986), Mol. Biochem. Parasitol., 18, 113-121.
[Scholze 1986b] Scholze, H.; Werries, E. Cysteine proteinase of Entamoeba histolytica. I. Partial purification and action on different enzymes (1986), Mol. Biochem. Parasitol., 18, 103-112.
[Franco 1999] Franco, E.; de Araujo Soares, R.M.; Meza, I. Specific and reversible inhibition of Entamoeba histolytica cysteine-proteinase activities by Zn2+: implications for adhesion and cell damage (1999), Arch. Med. Res., 30, 82-88.
[Spinella 1999] Spinella, S.; Levavasseur, E.; Petek, F.; Rigothier, M.C. Purification and biochemical characterization of a novel cysteine protease of Entamoeba histolytica (1999), Eur. J. Biochem., 266, 170-180.
[Moncada 2003] Moncada, D.; Keller, K.; Chadee, K. Entamoeba histolytica cysteine proteinases disrupt the polymeric structure of colonic mucin and alter its protective function (2003), Infect. Immun., 71, 838-844.
[Jacobs 1998] Jacobs, T.; Bruchhaus, I.; Dankebar, T.; Tannich, E.; Leippe, M. Isolation and molecular characterization of a surface-bound proteinase of Entamoeba histolytica (1998), Mol. Microbiol., 27, 169-276.
[Garcia-Rivera 1999] Garcia-Rivera, G.; Rodriguez, M.A.; Ocadiz, R.; Martinez-Lopez, M.C.; Arroyo, R.; Gonzalez-Robles, A.; Orozco, E. Entamoeba histolytica: a novel cysteine protease and an adhesin form the 112kDa surface protein (1999), Mol. Microbiol., 33, 556-568.
[Hellberg 2002] Hellberg, A.; Nowak, N.; Leippe, M.; Tannich, E.; Bruchhaus, I. Recombinant expression and purification of an enzymatically active cysteine proteinase of the protozoan parasite Entamoeba histolytica (2002), Protein Expr. Purif., 24, 131-137.
[Ocadiz 2005] Ocadiz, R.; Orozco, E.; Carrillo, E.; Quintas, L.I.; Ortega-Lopez, J.; Garcia-Perez, R.M.; Sanchez, T.; Castillo-Juarez, B.A.; Garcia-Rivera, G.; Rodriguez, M.A. EhCP112 is an Entamoeba histolytica secreted cysteine protease that may be involved in the parasite-virulence (2005), Cell. Microbiol., 7, 221-232.
[Moncada 2006] Moncada, D.; Keller, K.; Ankri, S.; Mirelman, D.; Chadee, K. Antisense inhibition of Entamoeba histolytica cysteine proteases inhibits colonic mucus degradation (2006), Gastroenterology, 130, 721-730.
[Scholze 2004] Scholze, H.; Tannich, E. Histolysain and other Entamoeba cysteine endopeptidases (2004), Handbook of Proteolytic Enzymes (Barrett, A.J., Rawlings, N.D., Woessner, J.F., eds), 2, 1164-1166.
[Nowak 2004] Nowak, N.; Lotter, H.; Tannich, E.; Bruchhaus, I. Resistance of Entamoeba histolytica to the cysteine proteinase inhibitor E64 is associated with secretion of pro-enzymes and reduced pathogenicity (2004), J. Biol. Chem., 279, 38260-38266.
[Tillack 2006] Tillack, M.; Nowak, N.; Lotter, H.; Bracha, R.; Mirelman, D.; Tannich, E.; Bruchhaus, I. Increased expression of the major cysteine proteinases by stable episomal transfection underlines the important role of EhCP5 for the pathogenicity of Entamoeba histolytica (2006), Mol. Biochem. Parasitol., 149, 58-64.
[Pertuz Belloso 2004] Pertuz Belloso, S.; Ostoa Saloma, P.; Benitez, I.; Soldevila, G.; Olivos, A.; Garcia-Zepeda, E. Entamoeba histolytica cysteine protease 2 (EhCP2) modulates leucocyte migration by proteolytic cleavage of chemokines (2004), Parasite Immunol., 26, 237-241.
[Lidell 2006] Lidell, M.E.; Moncada, D.M.; Chadee, K.; Hansson, G.C. Entamoeba histolytica cysteine proteases cleave the MUC2 mucin in its C-terminal domain and dissolve the protective colonic mucus gel (2006), Proc. Natl. Acad. Sci. USA, 103, 9298-9303.
[Saito-Nakano 2007] Saito-Nakano, Y.; Mitra, B.N.; Nakada-Tsukui, K.; Sato, D.; Nozaki, T. Two Rab7 isotypes, EhRab7A and EhRab7B, play distinct roles in biogenesis of lysosomes and phagosomes in the enteric protozoan parasite Entamoeba histolytica (2007), Cell. Microbiol., 9, 1796-1808.
[Mitra 2007] Mitra, B.N.; Saito-Nakano, Y.; Nakada-Tsukui, K.; Sato, D.; Nozaki, T. Rab11B small GTPase regulates secretion of cysteine proteases in the enteric protozoan parasite Entamoeba histolytica (2007), Cell. Microbiol., 9, 2112-2125.
[Melendez-Lopez 2007] Melendez-Lopez, S.G.; Herdman, S.; Hirata, K.; Choi, M.H.; Choe, Y.; Craik, C.; Caffrey, C.R.; Hansell, E.; Chavez-Munguia, B.; Chen, Y.T.; Roush, W.R.; McKerrow, J.; Eckmann, L.; Guo, J.; Stanley, S.L.; Reed, S.L. Use of recombinant Entamoeba histolytica cysteine proteinase 1 to identify a potent inhibitor of amebic invasion in a human colonic model (2007), Eukaryot. Cell, 6, 1130-1136.
[Sato 2006] Sato, D.; Nakada-Tsukui, K.; Okada, M.; Nozaki, T. Two cysteine protease inhibitors, EhICP1 and 2, localized in distinct compartments, negatively regulate secretion in Entamoeba histolytica (2006), FEBS Lett., 580, 5306-5312.
[Quintas-Granados 2009] Quintas-Granados, L.I.; Orozco, E.; Brieba, L.G.; Arroyo, R.; Ortega-Lopez, J. Purification, refolding and autoactivation of the recombinant cysteine proteinase EhCP112 from Entamoeba histolytica (2009), Protein Expr. Purif., 63, 26-32.
[Freitas 2009] Freitas, M.A.; Fernandes, H.C.; Calixto, V.C.; Martins, A.S.; Silva, E.F.; Pesquero, J.L.; Gomes, M.A. Entamoeba histolytica: cysteine proteinase activity and virulence. Focus on cysteine proteinase 5 expression levels (2009), Exp. Parasitol., 122, 306-309.
[Casados-Vazquez 2011] Casados-Vazquez, L.E.; Lara-Gonzalez, S.; Brieba, L.G. Crystal structure of the cysteine protease inhibitor 2 from Entamoeba histolytica: functional convergence of a common protein fold (2011), Gene, 471, 45-52.
[Hou 2010] Hou, Y.; Mortimer, L.; Chadee, K. Entamoeba histolytica cysteine proteinase 5 binds integrin on colonic cells and stimulates NFkappaB-mediated pro-inflammatory responses (2010), J. Biol. Chem., 285, 35497-35504.
[Zamudio-Prieto 2014] Zamudio-Prieto, O.; Benitez-Cardoza, C.; Arroyo, R.; Ortega-Lopez, J. Conformational changes induced by detergents during the refolding of chemically denatured cysteine protease ppEhCP-B9 from Entamoeba histolytica (2014), Biochim. Biophys. Acta, 1844, 1299-1306.
[Lee 2014] Lee, Y.A.; Nam, Y.H.; Min, A.; Kim, K.A.; Nozaki, T.; Saito-Nakano, Y.; Mirelman, D.; Shin, M.H. Entamoeba histolytica-secreted cysteine proteases induce IL-8 production in human mast cells via a PAR2-independent mechanism (2014), Parasite, 21, 1-1.
[Ghosh 2015] Ghosh, A.; Raha, S. Molecular and functional characterisation of a stress responsive cysteine protease, EhCP6 from Entamoeba histolytica (2015), Protein Expr. Purif., 109, 55-61.